Target: RAPH1
Organism: Homo sapiens
Identifier: Q70E73
Protein name: Ras-associated and pleckstrin homology domains-containing protein 1

Regulation collected from pathway and interaction resources:
1. ABL1 (Tyrosine-protein kinase ABL1) activates RAPH1 [SIGNOR, SPIKE, dbPTM, iPTMnet; PMID 20417104, 20841568]
2. ABL2 (Tyrosine-protein kinase ABL2) activates RAPH1 [SPIKE; PMID 20417104, 20841568]
3. Signalling regulators without a cited paper, each acts on RAPH1: MAPK1 [iPTMnet]
4. AR (Androgen receptor) regulates transcription of RAPH1 [HTRIdb; PMID 20610535]
5. hsa-miR-203a-3p targets the mRNA of RAPH1 [miRTarBase; PMID 23190607]
6. Phosphorylation at Tyr426 by ABL1 [PhosphoSite, SIGNOR, dbPTM; PMID 20417104]
7. Phosphorylation at Tyr456 by ABL1 [PhosphoSite, SIGNOR, dbPTM; PMID 20417104]
8. Phosphorylation at Tyr513 by ABL1 [PhosphoSite, SIGNOR; PMID 20417104]
9. Phosphorylation at Tyr1226 by ABL1 [PhosphoSite, SIGNOR, dbPTM; PMID 20417104]
10. Binding partners, no direction known: SH3GL2 [HINT, IntAct, Lit-BM-17; PMID 24076656, 25517094]; SH3GL3 [HINT, IntAct, Lit-BM-17; PMID 24076656, 25517094]

Intercellular roles and location: intracellular, plasma membrane
SIGNOR pathways: Axon guidance